Relations of Homo sapiens SLC9A3-OT1 in Comparative Toxicogenomics Database, through Pathway Commons
Pathway Commons computed the links between genes from records about chemicals. Many just mean that two genes share a chemical or a treatment in the cited papers.

SLC9A3-OT1 has its expression controlled by NOG [PMID 27188386].
SLC9A3-OT1 is affected by Copper [PMID 20971185]; dorsomorphin [PMID 27188386]; phenylmercury acetate [PMID 27188386]; valproic acid [PMID 24935251, 25979313, 27188386, 29154799].